Reaction catalysed:
- L-proline + 2-oxoglutarate + O2 = trans-4-hydroxy-L-proline + succinate + CO2
Rhea reactions: L-proline + 2-oxoglutarate + O2 = trans-4-hydroxy-L-proline + succinate + CO2 (RHEA:51508)
Cofactors recorded on its proteins: Fe(2+) (3)
Pathways recorded on its proteins:
- Secondary metabolite biosynthesis (2)
- Antibiotic biosynthesis (1)

Swiss-Prot proteins (3 in 3 organisms):
- Metarhizium majus (strain ARSEF 297): ppzD (A0A455ZMR3)
- Metarhizium rileyi (Nomuraea rileyi): ppzD (A0A166YZY4)
- Streptomyces griseoviridis: R9UTQ8

This is EC 1.14.11.57, L-proline trans-4-hydroxylase.
Class: Oxidoreductases (EC 1.-.-.-) > Acting on paired donors, with incorporation or reduction of molecular oxygen. The oxygen incorporated need not be derived from O2 (EC 1.14.-.-) > With 2-oxoglutarate as one donor, and incorporation of one atom each of oxygen into both donors (EC 1.14.11.-)
Comments:
- The enzyme, isolated from multiple bacterial species, only produces trans-4-hydroxy-L-proline (cf. EC 1.14.11.56).
